Peptide Oxidation leads to KE2 : Decrease, GTPCH-1
Key event relationship 980, AOP-Wiki
Upstream event: Peptide Oxidation
Downstream event: KE2 : Decrease, GTPCH-1

Taxa (evidence): Bos taurus (moderate), Mus musculus (moderate), Homo sapiens (moderate), Rattus norvegicus (moderate)
Life stages: All life stages (high)
Sex: Unspecific (high)

Part of:
- Peptide Oxidation Leading to Hypertension (AOP 149)

Description:
Exposure to known inducers of oxidative stress such as cigarette smoke extract (AbdelGhany et al., under review) or peroxynitrite (Zhao et al., 2013) causes the loss of GTPCH-1 activity, resulting in decreased levels of tetrahydrobiopterin (BH4) and subsequent uncoupling of endothelial nitric oxide synthase (eNOS).

Biological plausibility:
Several studies demonstrated that GTPCH-1 is also affected by oxidative stress, which provides evidence for moderate biological plausibility. In vitro exposure to chemically synthesized peroxynitrite inhibited GTPCH-1 activity in a dose-dependent manner (Zhao et al., 2013). This inhibition as well as increased ubiquitination of GTPCH-1 were observed in cultured bovine aortic endothelial cells (BAECs) and streptozotocin-induced diabetes in mice following peroxynitrite treatment. Ubiquitination of GTPCH-1 leads to its degradation, which is equivalent to a decrease in GTPCH-1. In another study, GTPCH-1 levels were reduced by cigarette smoke extract (CSE) exposure in BAECs (AbdelGhany et al., under review). There is also evidence that CSE promoted GTPCH-1 degradation by increasing proteasomal activity. Furthermore, cardiac reperfusion patients experienced oxidative stress which was associated with reduced GTPCH-1 activity (Jayaram et al., 2015).

Empirical evidence:
Include consideration of temporal concordance here
In a rat model of aortic coarctation-associated hypertension, increased ROS (1.75 nmol DCF/mg protein/min) and decreased GTPCH-1 protein expression (western blot band intensity of 0.0087±0.005) were observed (Cervantes-Pérez et al., 2012). However, following clofibrate treatment (100 mg/kg/day, 7 days), ROS was reduced by approximately 30% and GTPCH-1 band intensity increased to 0.0087±0.005. This study provides evidence that there is a dependent change between oxidative stress and GTPCH-1, but we found no dose-response relationship, so empirical support for this KER is weak.

Uncertainties and inconsistencies:
No uncertainties or inconsistencies were found for this KER.

Quantitative understanding:
Is it known how much change in the first event is needed to impact the second? Are there known modulators of the response-response relationships? Are there models or extrapolation approaches that help describe those relationships?
As the relationship between oxidative stress and GTPCH-1 is not well-studied, there is limited quantitative understanding of this linkage.

Taxonomic applicability:
Several studies showed decreased GTPCH-1 activity and/or protein expression under oxidative stress in cardiac reperfusion patients, bovine endothelial cells, a mouse model of diabetes and a rat model of hypertension (Cervantes-Pérez et al., 2012; AbdelGhany et al., (under review); Jayaram et al., 2015; Zhao et al., 2013).

References:
AbdelGhany, T., Ismail, R., Elmahdy, M., Mansoor F, Zweier J, Lowe, F., and Zweier, JL. (2017). Cigarette Smoke Constituents Cause Endothelial Nitric Oxide Synthase Dysfunction and Uncoupling due to Depletion of Tetrahydrobiopterin with Degradation of GTP Cyclohydrolase. Nitric Oxide (Under review)
Cervantes-Pérez, L.G., Ibarra-Lara, M. de la L., Escalante, B., Del Valle-Mondragón, L., Vargas-Robles, H., Pérez-Severiano, F., Pastelín, G., and Sánchez-Mendoza, M.A. (2012). Endothelial nitric oxide synthase impairment is restored by clofibrate treatment in an animal model of hypertension. Eur. J. Pharmacol. 685, 108–115.
Jayaram, R., Goodfellow, N., Zhang, M.H., Reilly, S., Crabtree, M., De Silva, R., Sayeed, R., and Casadei, B. (2015). Molecular mechanisms of myocardial nitroso-redox imbalance during on-pump cardiac surgery. Lancet Lond. Engl. 385 Suppl 1, S49
Zhao, Y., Wu, J., Zhu, H., Song, P., and Zou, M.-H. (2013). Peroxynitrite-dependent zinc release and inactivation of guanosine 5’-triphosphate cyclohydrolase 1 instigate its ubiquitination in diabetes. Diabetes 62, 4247–4256.